Canonical pathway representing NRF2-mediated oxidative stress response obtained by IPA from the analysis of SW480 data set
Effect of rosemary polyphenols on human colon cancer cells: transcriptomic profiling and functional enrichment analysis. Alberto Valdés, et al. Genes Nutr. 2013 Jan;8(1):43-60. PMC3534995, F3

Canonical pathway representing NRF2-mediated oxidative stress response obtained by IPA from the analysis of SW480 data set. Up- and down-regulated genes are in red and green, respectively (color figure online)

Candidate Homo sapiens genes, from OCR of the figure and alias matching: MAP3K1, MAP3K7, MAP3K5, RAF1, MAP2K1, MAP2K5, AKT1, MAPK7, MAPK14, GSK3B, EIF2AK3, KEAP1, RBX1, CUL3, ATF4, JUN, MAF, FOSL1, HERPUD1, EPHX1, GCLC, CAT
